Organism: Aneurinibacillus thermoaerophilus

Sub-pathway: D-glycero-alpha-D-manno-heptose 7-phosphate and D-glycero-beta-D-manno-heptose 7-phosphate from sedoheptulose 7-phosphate
Step 1 of 1: Phosphoheptose isomerase, gene gmhA, UniProt Q9AGY7, EC 5.3.1.28
  2 D-sedoheptulose 7-phosphate = D-glycero-alpha-D-manno-heptose 7-phosphate + D-glycero-beta-D-manno-heptose 7-phosphate [RHEA:27489]
  Cofactors: Zn(2+)
  Location: Cytoplasm
  Function: Catalyzes the isomerization of sedoheptulose 7-phosphate in D-glycero-D-manno-heptose 7-phosphate.
  Evidence for the pathway: by sequence model

Pathway: D-glycero-D-manno-heptose 7-phosphate biosynthesis (carbohydrate biosynthesis) in Aneurinibacillus thermoaerophilus.
